Organism: Bacteroides pectinophilus ATCC 43243
Source: RegPrecise 3
Regulator type: Transcription factor
Regulation mode: repressor
Size: 2 genes in 2 operons
Method: comparative genomics reconstruction; positions are relative to the first gene's start codon

Regulated operons:
Operon bioY2
  Site: ATGTTAAC-(15)-GTTGACAA at -142 (score 8.7)
  bioY2 (BACPEC_02755): Substrate-specific component BioY of biotin ECF transporter
Operon bioB
  Site: TTGTCAAC-(15)-GTTAACAT at -154 (score 8.7)
  bioB (BACPEC_02754): Biotin synthase (EC 2.8.1.6)

Regulon: BirA regulon
Biological process: Biotin biosynthesis
Effector: Biotin
Regulator family: BirA
Regulator locus tag: BACPEC_03030
Regulog: BirA - Clostridia-3
